LPIN2 (lipin 2)
Homo sapiens, CollecTRI2

Regulator class: transcription cofactor
Content: signed links from curated resources and from text mining of abstracts (ExTRI2); counts in brackets are statements of an increase or a decrease

Activated targets (3):
- PPARG (peroxisome proliferator activated receptor gamma): ExTRI2; PMID 22157014
- IL1B (interleukin 1 beta): ExTRI2 (2 up, 0 down); PMID 28031477, 37929625
- NLRP3 (NLR family pyrin domain containing 3): ExTRI2; PMID 28031477

Repressed targets (6):
- CCL2 (C-C motif chemokine ligand 2): ExTRI2; PMID 22334674
- IL6 (interleukin 6): ExTRI2; PMID 22334674
- LPIN1 (lipin 1): ExTRI2; PMID 18694939
- P2RX7 (purinergic receptor P2X 7): ExTRI2; PMID 28031477, 28361334
- PDAP1 (PDGFA associated protein 1): ExTRI2 (1 up, 1 down); PMID 19136718, 18694939
- TNF (tumor necrosis factor): ExTRI2 (0 up, 2 down); PMID 22334674, 37001383
